Ala-Gln (cpd11587) in ModelSEED biochemistry

formula C8H15N3O4, charge 0, mass 217.0; SMILES C[C@H]([NH3+])C(=O)N[C@@H](CCC(N)=O)C(=O)[O-]; InChIKey HJCMDXDYPOUFDY-WHFBIAKZSA-N

Synonyms: (2S)-5-amino-2-{[(2S)-2-azaniumylpropanoyl]amino}-5-oxopentanoate; AQ zwitterion; L-Ala-L-Gln zwitterion; L-alanyl-L-glutamine; L-alanyl-L-glutamine zwitterion; ala-L-gln-L; alanylglutamine zwitterion

MetaCyc CPD-13403; ChEBI 74387

Formed in:
- H2O [inside] + ATP [inside] + Ala-Gln [outside] => ADP [inside] + Phosphate [inside] + H+ [inside] + Ala-Gln [inside] (rxn05540, EC 3.6.3.23, 3.A.1.5.-)
- ATP + L-Alanine + L-Glutamine <=> ADP + Phosphate + H+ + Ala-Gln (rxn09926)
- 2 H+ [outside] + Ala-Gln [outside] <=> 2 H+ [inside] + Ala-Gln [inside] (rxn12568)
Consumed in:
- H2O + Ala-Gln <=> L-Alanine + L-Glutamine (rxn12639, EC 3.4.13.18)